MNXR203493: 3-dehydro-2,22-dideoxyecdysone 22-hydroxylase

Reaction: 2 reduced [adrenodoxin] (MNXM1091352) + 2,22-dideoxyecdysone (MNXM6852) + O2 (MNXM735438) = 2 oxidized [adrenodoxin] (MNXM1091353) + 2-deoxyecdysone (MNXM739339) + H2O (WATER)
Not balanced or not checked.
Compounds:
- reduced [adrenodoxin] (MNXM1091352; rheaG:9998)
- 2,22-dideoxyecdysone (MNXM6852; chebi:80530), C27H44O4, charge 0, SMILES C[C@H](CCCC(C)(C)O)[C@H]1CC[C@@]2(O)C3=CC(=O)[C@@H]4C[C@@H](O)CC[C@]4(C)[C@H]3CC[C@]12C
- O2 (MNXM735438; chebi:15379), O2, charge 0, SMILES O=O
- oxidized [adrenodoxin] (MNXM1091353; rheaG:9999)
- 2-deoxyecdysone (MNXM739339; chebi:19566), C27H44O5, charge 0, SMILES C[C@H]([C@H](O)CCC(C)(C)O)[C@H]1CC[C@@]2(O)C3=CC(=O)[C@@H]4C[C@@H](O)CC[C@]4(C)[C@H]3CC[C@]12C
- H2O (WATER; mnx:WATER), H2O, charge 0, SMILES [H]O[H]
EC numbers: 1.14.15.44 (3-dehydro-2,22-dideoxyecdysone 22-hydroxylase)

The same reaction in each source database:
- Rhea 82055: 2,22-dideoxyecdysone + 2 reduced [adrenodoxin] + O2 + 2 H(+) = 2-deoxyecdysone + 2 oxidized [adrenodoxin] + H2O
